Organism: Clostridium botulinum (strain Kyoto / Type A2)

Sub-pathway: L-threonine from L-aspartate
Step 4 of 5: Homoserine kinase, gene thrB (CLM_1880), UniProt C1FNA5, EC 2.7.1.39
  L-homoserine + ATP = O-phospho-L-homoserine + ADP + H(+) [RHEA:13985]
  Location: Cytoplasm
  Evidence for the pathway: by sequence model

Pathway: L-threonine biosynthesis (amino-acid biosynthesis) in Clostridium botulinum (strain Kyoto / Type A2).
